Kinetic measurements of one enzymatic reaction
Saccharomyces cerevisiae: protein-tyrosine-phosphatase (EC 3.1.3.48), CDC14 (Q00684). Source: Kinetic and Mechanistic Studies of a Cell Cycle Protein Phosphatase Cdc14 (PMID 15128740).
  forward direction; rate law Michaelis-Menten; recombinant; pH 7, 30 °C; pKa 7, kcat/Km(6-Fluoro-4-methylumbelliferyl phosphate) 4600 ± 500 M^-1 s^-1, Km(6-Fluoro-4-methylumbelliferyl phosphate) 0.0016 ± 0.0003 M, kcat 7.9 ± 0.7 s^-1

Reaction: H2O + 6-Fluoro-4-methylumbelliferyl phosphate <-> Phosphate + 6-Fluoro-4-methylumbelliferone (SABIO-RK)